DACOR1 (Homo sapiens): relations recorded in Comparative Toxicogenomics Database

DACOR1 is affected by sodium arsenite [PMID 29301061].